# Ptk2b-Tgfb1i1 complex
Organism: Rattus norvegicus
Source: CORUM 5.0

Subunits:
Ptk2b
Tgfb1i1